A KEGG ortholog group

Reactions catalysed:
- 4 S-Adenosyl-L-methionine + Peptide 2-(3-carboxy-3-aminopropyl)-L-histidine <=> 4 S-Adenosyl-L-homocysteine + Peptide diphthine methyl ester (R11165)

Diseases:
- Neurodevelopmental disorder with dysmorphic facies and skeletal anomalies (H02460)

Functional classification:
- KEGG Orthology (KO) > Brite Hierarchies > Protein families: genetic information processing > Translation factors
- Enzymes > 2. Transferases > 2.1  Transferring one-carbon groups > 2.1.1  Methyltransferases > 2.1.1.314  this ortholog
- Translation factors > Eukaryotic type > Elongation factors > Elongation associated factors

The ortholog described above: diphthine methyl ester synthase
KEGG ortholog K00586
Symbol: DPH5
EC: 2.1.1.314

Genes in model organisms:
- Homo sapiens (human): DPH5
- Mus musculus (house mouse): Dph5
- Drosophila melanogaster (fruit fly): Dph5
- Caenorhabditis elegans (nematode): dph-5
- Saccharomyces cerevisiae (budding yeast): DPH5
- Arabidopsis thaliana (thale cress): AT4G31790
- Rattus norvegicus (rat): Dph5
- Danio rerio (zebrafish): dph5
- Schizosaccharomyces pombe (fission yeast): dph5
- Oryza sativa japonica (Japanese rice): 4332866

Cross-references:
- COG: COG1798

References:
- Mattheakis LC et al. DPH5, a methyltransferase gene required for diphthamide biosynthesis in Saccharomyces cerevisiae. Mol Cell Biol 12:4026-37 (1992) PMID:1508200
- Zhu X et al. Reconstitution of diphthine synthase activity in vitro. Biochemistry 49:9649-57 (2010) doi:10.1021/bi100812h
- Lin Z et al. Dph7 catalyzes a previously unknown demethylation step in diphthamide biosynthesis. J Am Chem Soc 136:6179-82 (2014) doi:10.1021/ja5009272
